EC 2.4.2.62: xylosyl alpha-1,3-xylosyltransferase

Reaction catalysed:
- 3-O-[alpha-D-xylosyl-(1->3)-beta-D-glucosyl]-L-seryl-[EGF-like domain protein] + UDP-alpha-D-xylose = 3-O-[alpha-D-xylosyl-(1->3)-alpha-D-xylosyl-(1->3)-beta-D-glucosyl]-L-seryl-[EGF-like domain protein] + UDP + H(+)
Comments:
- The enzyme, found in animals and insects, is involved in the biosynthesis of the alpha-D-xylosyl-(1->3)-alpha-D-xylosyl-(1->3)-beta-D-glucosyl trisaccharide on epidermal growth factor-like (EGF-like) domains.
- When present on Notch proteins, the trisaccharide functions as a modulator of the signaling activity of this protein.
- Formerly EC 2.4.2.n3.
Class: Transferases (EC 2.-.-.-) > Glycosyltransferases (EC 2.4.-.-) > Pentosyltransferases (EC 2.4.2.-)
Rhea reactions: 3-O-[alpha-D-xylosyl-(1->3)-beta-D-glucosyl]-L-seryl-[EGF-like domain protein] + UDP-alpha-D-xylose = 3-O-[alpha-D-xylosyl-(1->3)-alpha-D-xylosyl-(1->3)-beta-D-glucosyl]-L-seryl-[EGF-like domain protein] + UDP + H(+) (RHEA:22820)
Cofactors recorded on its proteins: Mg(2+) (2), Mn(2+) (2)

Swiss-Prot proteins (2 in 2 organisms):
- Homo sapiens (Human): XXYLT1 (Q8NBI6)
- Mus musculus (Mouse): Xxylt1 (Q3U4G3)
